Caption: Proposed pathway for biosynthesis of paxilline and post-paxilline derivatives in P. paxilli based on experiments described here and in the recent work of Tagami et al. [] and Liu et al. [].
Paper: Deletion and Gene Expression Analyses Define the Paxilline Biosynthetic Gene Cluster in Penicillium paxilli. Barry Scott, et al. Toxins (Basel). 2013 Aug;5(8):1422-1446. PMC3760044, F1
Pathway figure: Proposed pathway for biosynthesis of paxilline and post-paxilline derivatives in P
